MNXR145974: Phosphatidylglycerophosphate transport via ABC system (n-C16:0, periplasm)

Reaction: H(+) [side 1] + ADP [side 1] + Phosphatidylglycerophosphate (dihexadecanoyl, n-C16:0) [side 2] + phosphate [side 1] = ATP [side 1] + Phosphatidylglycerophosphate (dihexadecanoyl, n-C16:0) [side 1] + H2O [side 1]
Mass and charge balanced. Transport between compartments.
Compounds:
- H(+) (MNXM1; mnx:PROTON), H, charge 1, SMILES [H+]
- ADP (MNXM40333; chebi:456216), C10H12N5O10P2, charge -3, SMILES NC1=NC=NC2=C1N=CN2[C@@H]1O[C@H](COP(=O)([O-])OP(=O)([O-])[O-])[C@@H](O)[C@H]1O
- Phosphatidylglycerophosphate (dihexadecanoyl, n-C16:0) (MNXM734044; biggM:pgp160), C38H74O13P2, charge -2, SMILES CCCCCCCCCCCCCCCC(=O)OCC(COP(=O)([O-])OCC(O)COP(=O)([O-])O)OC(=O)CCCCCCCCCCCCCCC
- phosphate (MNXM9; chebi:43474), HO4P, charge -2, SMILES [H]OP(=O)([O-])[O-]
- ATP (MNXM3; chebi:30616), C10H12N5O13P3, charge -4, SMILES NC1=NC=NC2=C1N=CN2[C@@H]1O[C@H](COP(=O)([O-])OP(=O)([O-])OP(=O)([O-])[O-])[C@@H](O)[C@H]1O
- H2O (WATER; mnx:WATER), H2O, charge 0, SMILES [H]O[H]

The same reaction in each source database:
- BiGG PGP160abcpp (Phosphatidylglycerophosphate transport via ABC system (n-C16:0, periplasm)): ADP C10H12N5O10P2 [cytosol] + H+ [cytosol] + Phosphate [cytosol] + Phosphatidylglycerophosphate (dihexadecanoyl, n-C16:0) [periplasm] = ATP C10H12N5O13P3 [cytosol] + H2O H2O [cytosol] + Phosphatidylglycerophosphate (dihexadecanoyl, n-C16:0) [cytosol]
